Relations of Homo sapiens LMNTD2 in Comparative Toxicogenomics Database, through Pathway Commons

LMNTD2 is affected by 17beta-estradiol [PMID 31614463]; Arsenic [PMID 25304211]; acrylamide [PMID 32763439]; aristolochic acid A [PMID 33212167]; bisphenol A [PMID 31601247]; bisphenol F [PMID 31601247]; butanal [PMID 26079696]; cisplatin [PMID 27392435]; dioxygen [PMID 26516004]; fulvestrant [PMID 31601247]; paracetamol [PMID 29067470]; sunitinib [PMID 31533062]; triclosan [PMID 30510588]; valproic acid [PMID 29154799].